Nfasc (MGI:MGI:104753)
Organism: Mus musculus
Type: Gene Ontology causal activity model

Annotated activities:
- Nfasc acts causally upstream of or within transmission of nerve impulse [mutant phenotype: PMID 16337912]
- Nfasc acts causally upstream of or within paranodal junction assembly [mutant phenotype: PMID 16337912]
- Nfasc acts causally upstream of or within protein localization to juxtaparanode region of axon [mutant phenotype: PMID 20371806]
- Nfasc acts causally upstream of or within synapse organization [mutant phenotype: PMID 15479642]
- Nfasc acts causally upstream of or within axon guidance [direct assay: PMID 15479642]
- Nfasc acts causally upstream of or within protein localization to paranode region of axon [mutant phenotype: PMID 20371806]
- Nfasc acts causally upstream of or within clustering of voltage-gated sodium channels [mutant phenotype: PMID 20188654]
- Nfasc has protein binding involved in heterotypic cell-cell adhesion; occurs in sciatic nerve [genetic interaction: PMID 20188654]
Other statements:
- Nfasc (located in axon initial segment) [direct assay: PMID 26671463]
- Nfasc (located in axon) [direct assay: PMID 15479642]
- Nfasc (located in paranodal junction (part of sciatic nerve)) [direct assay: PMID 18048693]
- Nfasc (located in paranode region of axon) [direct assay: PMID 16723544]
- Nfasc (located in plasma membrane) [direct assay: PMID 15479642]
- Nfasc (located in septate junction) [direct assay: PMID 27583434]